A pathway in Homo sapiens.

Steps of the pathway (the order is not curated; it follows the arrows of the diagram):
1. METTL3 [nucleus] -- METTL14 (GGT6) [nucleus]
2. mRNA leads to Ribosome (promoted by YTHDF1 (NOL9), YTHDF3; PMID 34853726)
3. Adenosine leads to m6A {M} [nucleus]
4. m6A {M} [nucleus] leads to Adenosine (promoted by FTO)
5. H2/3/4 [nucleus] leads to H2/3/4 {A} [nucleus] (promoted by EP300 [nucleus], CREBP (CREBBP) [nucleus]; PMID 34772733)
6. H2/3/4 [nucleus] leads to H2/3/4 {M} [nucleus] (promoted by EZH2 [nucleus])
7. H2/3/4 {A} [nucleus] leads to H2/3/4 [nucleus] (promoted by (HDAC1, HDAC2))
8. H2/3/4 {A} [nucleus] leads to pre-mRNA [nucleus] (Promotes transcription)
9. pre-mRNA [nucleus] leads to mRNA (inhibited by YTHDC1 (IRS1) [nucleus], YTHDF2 (ANKRD13C) [nucleus], YTHDF3; promoted by YTHDC1 (IRS1) [nucleus]; PMID 35501308)
10. H2/3/4 {M} [nucleus] leads to H2/3/4 [nucleus]
11. H2/3/4 {M} [nucleus] inhibits pre-mRNA [nucleus]
12. CpGs in DNA [nucleus] leads to CpGs in DNA {M} [nucleus] (promoted by DNMT3A [nucleus])
13. CpGs in DNA {M} [nucleus] inhibits pre-mRNA [nucleus]
14. CpGs in DNA {M} [nucleus] leads to CpGs in DNA [nucleus] (promoted by (TET1 (TET2), TET3 (CADM1), TET2); PMID 33520997)
15. Adenosine [nucleus] leads to m6A {M} [nucleus]
16. m6A {M} [nucleus] leads to Adenosine [nucleus] (promoted by ALKBH5 (PIP4K2A) [nucleus])

Gene products (18): METTL3, FTO, PIP4K2A, ANKRD13C, HDAC1, NOL9, DNMT1, IRS1, DNMT3A, GGT6, IFITM3, EP300, CREBBP, HDAC2, TET2, CADM1, YTHDF3, EZH2

Pathway name: Hallmark of cancer: non-mutational epigenetic reprogramming
Organism: Homo sapiens. WikiPathways WP5483.
Classified as: cancer pathway; regulatory pathway

Hallmarks of Cancer: Nonmutational epigenetical programming

Diagram labels: Maintains methylated DNA-state during replication
Notes on components:
- YTHDF2 (ANKRD13C): YTHDF2 binds to m6A regions to promote degradation of mRNA
- Adenosine: In RRACH domain
- YTHDF3: YTHDF2 binds to m6A regions to promote degradation of mRNA
- CpGs in DNA: Mostly de nono methylation
Literature for components:
- FTO: PMID 33741917
- YTHDF2 (ANKRD13C): PMID 33593354
- pre-mRNA: PMID 29348140
- YTHDF3: PMID 28106072
- CpGs in DNA: PMID 32751889
- CpGs in DNA {M}: PMID 32751889
References:
- Yan H et al. (2022) Roles and mechanisms of the m(6)A reader YTHDC1 in biological processes and diseases. Cell Death Discov. PMID 35501308
- Tsiouplis NJ et al. (2020) TET-Mediated Epigenetic Regulation in Immune Cell Development and Disease. Front Cell Dev Biol. PMID 33520997
- Chen Z et al. (2021) The roles and mechanisms of the m6A reader protein YTHDF1 in tumor biology and human diseases. Mol Ther Nucleic Acids. PMID 34853726
- Wang JY et al. (2021) The biological function of m6A reader YTHDF2 and its role in human disease. Cancer Cell Int. PMID 33593354
- Schöller E et al. (2018) Interactions, localization, and phosphorylation of the m(6)A generating METTL3-METTL14-WTAP complex. RNA. PMID 29348140
- Shi H et al. (2017) YTHDF3 facilitates translation and decay of N(6)-methyladenosine-modified RNA. Cell Res. PMID 28106072
- Relier S et al. (2021) FTO-mediated cytoplasmic m(6)A(m) demethylation adjusts stem-like properties in colorectal cancer cell. Nat Commun. PMID 33741917
- Zhang J et al. (2020) DNA Methyltransferases in Cancer: Biology, Paradox, Aberrations, and Targeted Therapy. Cancers (Basel). PMID 32751889
- Durbin AD et al. (2022) EP300 Selectively Controls the Enhancer Landscape of MYCN-Amplified Neuroblastoma. Cancer Discov. PMID 34772733
- Farooqi AA et al. (2022) Epigenetic deregulation in cancer: Enzyme players and non-coding RNAs. Semin Cancer Biol. PMID 32738290